An enzyme class
Reactions measured:
- ATP + D-Glycerate <-> ADP + 3-Phospho-D-glycerate
- ATP + L-Glycerate <-> ADP + 3-Phospho-L-glycerate

EC 2.7.1.31, glycerate kinase (SABIO-RK enzyme)
Other names: GK; ATP:(R)-glycerate 3-phosphotransferase; glycerate kinase (phosphorylating); D-glycerate 3-kinase; D-glycerate kinase; glycerate-3-kinase; D-glyceric acid kinase; ATP:D-glycerate 2-phosphotransferase
Class: Transferases > Transferring phosphorous-containing groups > Phosphotransferases with an alcohol group as acceptor